Data on one enzyme class from the literature (BRENDA)
Natural substrates and products in Pseudomonas fluorescens: (R)-pantoate + NAD+ -> (R)-4-dehydropantoate + NADH [Mäntsälä 1978, Myöhänen 1980]
Cofactors in Pseudomonas fluorescens: NAD+ [Mäntsälä 1978, Myöhänen 1980]
Inhibitors (-) in Pseudomonas fluorescens: 5,5'-dithiobis(2-nitrobenzoic acid) (1 mM, 50% inhibition after 4.6 min, half-inactivation time increases to 7.0 min in the presence of 20 mM D-pantoate) [Myöhänen 1980]; iodacetic acid (1 mM, 50% inhibition after 14 min, half-inactivation time increases to 29.0 min in the presence of 20 mM D-pantoate, 70% inhibition within 50 min at pH 7.2, 20 mM pantoate decreases inactivation from 70 to 30%) [Myöhänen 1980]; p-chloromercuribenzoate (0.1 mM, 85% inhibition after 15 min, 200 mM 2-mercaptoethanol restores 70% of enzyme activity within 10 min, 20 mM D-pantoate and 1 mM NAD+ prevent inactivation when added simultaneously) [Myöhänen 1980]; Phenylglyoxal (5.3 mM, 70% inhibition in borate buffer, 92% inhibition in NaHCO3 buffer within 10 min, complete inactivation after prolonged incubation with phenylglyoxal, NAD+ and D-pantoate increase half-inactivation time from 6 min without substrates to 40 and 17 min respectively) [Myöhänen 1980]
KM in Pseudomonas fluorescens: 0.078 mM for NAD+ [Myöhänen 1980]
Specific activity in Pseudomonas fluorescens: 19.34 µmol/min/mg [Mäntsälä 1978]
Subunits in Pseudomonas fluorescens: tetramer (4 * 24000, SDS-PAGE) [Mäntsälä 1978]
Molecular weight in Pseudomonas fluorescens: 24000 Da (4 * 24000, SDS-PAGE) [Mäntsälä 1978]; 80000 Da (ultracentrifugation) [Mäntsälä 1978]; 86000 Da (gel filtration) [Mäntsälä 1978]
Stability in Pseudomonas fluorescens: unstable without 2-mercaptoethanol, NAD+ stabilizes to a certain extent, the enzyme is unstable below pH 5.5 and above pH 10.0 even in the presence of NAD+ [Myöhänen 1980]
Purification in Pseudomonas fluorescens: ammonium sulfate, 50°C, gel filtration, hydroxyapatite, 60°C, gel filtration [Mäntsälä 1978]; ammonium sulfate, 5'-AMP-Sepharose 4B [Myöhänen 1980]
Natural substrates and products in Pseudomonas sp. P2: (R)-pantoate + NAD+ <=> (R)-4-dehydropantoate + NADH [Goodhue 1966]
Substrates and products in Pseudomonas sp. P2: 2-oxo-pantoate + NAD+ -> 2-oxo-4-dehydropantoate [Goodhue 1966]
Cofactors in Pseudomonas sp. P2: NAD+ [Goodhue 1966]
KM in Pseudomonas sp. P2: 0.033 mM for D-pantoate (at pH 10.0) [Goodhue 1966]; 0.5 mM for ketopantoate [Goodhue 1966]
Specific activity in Pseudomonas sp. P2: 6 µmol/min/mg [Goodhue 1966]
pH range in Pseudomonas sp. P2: 7-10 (linear activity increase) [Goodhue 1966]
Storage in Pseudomonas sp. P2: -20°C, 2 mM potassium phosphate, pH 7.0, 0.01% EDTA, 1 mM mercaptoethanol, several months, no loss of activity [Goodhue 1966]
Purification in Pseudomonas sp. P2: 50°C, protamine sulfate, calcium phosphate gel, ammonium sulfate, 50°C [Goodhue 1966]
Natural substrates and products in Pseudomonas fluorescens UK1: (R)-pantoate + NAD+ -> (R)-4-dehydropantoate + NADH [Mäntsälä 1978, Myöhänen 1980]

Enzyme: EC 1.1.1.106: pantoate 4-dehydrogenase.
Synonyms: D-pantoate:NAD+ 4-oxidoreductase, pantoate dehydrogenase, pantothenase
KEGG pathways: Pantothenate and CoA biosynthesis
Protein in Pseudomonas fluorescens: UK1 [Mäntsälä 1978, Myöhänen 1980]
Protein in Pseudomonas sp. P2: studied in [Goodhue 1966]
Protein in Pseudomonas fluorescens UK1: UK1 [Mäntsälä 1978, Myöhänen 1980]

References:
[Mäntsälä 1978] Mäntsälä, P. Purification of pantoate and dimethylmalate dehydrogenase from Pseudomonas fluorescens UK-1 (1978), Biochim. Biophys. Acta, 526, 25-33.
[Myöhänen 1980] Myöhänen, T.; Mäntsälä, P. Evidence for the importance of cysteine and arginine residues in Pseudomonas fluorescens UK-1 pantoate dehydrogenase (1980), Biochim. Biophys. Acta, 614, 266-273.
[Goodhue 1966] Goodhue, C.T.; Snell, E.E. The bacterial degradation of pantothenic acid. II. Enzymatic formation of aldopantoic acid (1966), Biochemistry, 5, 403-408.